ModelSEED model template for Gram-negative bacteria, version 7. Each reaction is followed by the functional roles that bring it into a model.

H2O [cytosol] + ATP [cytosol] + L-Isoleucine [extracellular] => ADP [cytosol] + Phosphate [cytosol] + H+ [cytosol] + L-Isoleucine [cytosol] (rxn05179; conditional)
  requires: High-affinity branched-chain amino acid transport system permease protein LivH (TC 3.A.1.4.1) AND Branched-chain amino acid ABC transporter, ATP-binding protein LivF (TC 3.A.1.4.1) AND Branched-chain amino acid ABC transporter, periplasmic amino acid-binding protein, putative AND Branched-chain amino acid ABC transporter, amino acid-binding protein (TC 3.A.1.4.1) AND Branched-chain amino acid transport system permease protein livM (TC 3.A.1.4.1) AND branched-chain amino acid ABC transporter permease protein AND Branched-chain amino acid ABC transporter, ATP-binding protein AND Branched-chain amino acid ABC transporter, amino acid-binding protein AND Branched-chain amino acid transport ATP-binding protein livF (TC 3.A.1.4.1) AND Branched-chain amino acid transport ATP-binding protein livG (TC 3.A.1.4.1) AND Branched-chain amino acid ABC transporter, periplasmic substrate- binding protein AND Branched-chain amino acid ABC transporter, periplasmic amino acid- binding protein AND Branched-chain amino acid ABC transporter, substrate-binding protein LivJ (TC 3.A.1.4.1) AND Branched-chain amino acid ABC transporter, binding protein AND Branched-chain amino acid ABC transporter, permease protein LivH (TC 3.A.1.4.1) AND Branched-chain amino acid ABC transporter, ATP-binding protein LivG (TC 3.A.1.4.1) AND Branched-chain amino acid ABC transporter, permease protein LivM (TC 3.A.1.4.1)
H2O [cytosol] + ATP [cytosol] + BET [extracellular] => ADP [cytosol] + Phosphate [cytosol] + H+ [cytosol] + BET [cytosol] (rxn05181; conditional)
  requires: L-proline glycine betaine ABC transport system permease protein ProV (TC 3.A.1.12.1) AND Glycine betaine ABC transport system, permease protein OpuAB AND Betaine ABC transporter, substrate-binding protein AND Betaine ABC transporter, substrate-binding protein BetX AND Betaine ABC transporter, permease protein BusAB.1 AND Glycine betaine ABC transport system, ATP-binding protein OpuAA (EC 3.6.3.32) AND Glycine betaine ABC transporter, substrate-binding protein OtaC AND Glycine betaine/L-proline transport substrate-binding protein ProX (TC 3.A.1.12.1) AND Glycine betaine ABC transport system permease protein AND Osmoprotectant ABC transporter binding protein YehZ AND L-proline glycine betaine binding ABC transporter protein proX (TC 3.A.1.12.1) AND Glycine betaine/proline ABC transporter, periplasmic glycine betaine/proline-binding protein AND L-proline glycine betaine ABC transport system permease protein ProW (TC 3.A.1.12.1) AND Glycine betaine/L-proline ABC transporter, periplasmic substrate- binding protein AND Betaine ABC transporter, permease protein AND Glycine betaine/L-proline ABC transporter, glycine betaine/L-proline- binding/permease protein AND Betaine ABC transporter, substrate-binding protein BusAB.2 AND Glycine betaine/L-proline transport ATP-binding protein ProV (TC 3.A.1.12.1) AND Betaine ABC transporter, ATP-binding protein BusAA AND Betaine ABC transporter, ATP-binding protein AND Glycine betaine ABC transport system, glycine betaine-binding protein OpuAC AND Glycine betaine ABC transporter, permease protein OtaB AND Glycine betaine ABC transporter, ATP-binding protein OtaA AND Osmoprotectant ABC transporter ATP-binding subunit YehX AND Glycine betaine/L-proline transport system permease protein ProW (TC 3.A.1.12.1) AND Osmoprotectant ABC transporter inner membrane protein YehW AND Glycine betaine/carnitine/choline ABC transporter, permease protein AND Osmoprotectant ABC transporter permease protein YehY
H2O [cytosol] + ATP [cytosol] + Ferrichrome [extracellular] => ADP [cytosol] + Phosphate [cytosol] + H+ [cytosol] + Ferrichrome [cytosol] (rxn05188; conditional)
  requires: (Heme ABC type transporter HtsABC, permease protein HtsC AND Heme ABC type transporter HtsABC, heme-binding protein AND Heme ABC type transporter HtsABC, permease protein HtsB) OR (Iron compound ABC uptake transporter substrate-binding protein AND Iron compound ABC uptake transporter ATP-binding protein AND Iron compound ABC uptake transporter permease protein) OR (Ferric hydroxamate ABC transporter (TC 3.A.1.14.3), periplasmic substrate binding protein FhuD AND Ferric hydroxamate ABC transporter (TC 3.A.1.14.3), permease component FhuB AND Ferric hydroxamate ABC transporter (TC 3.A.1.14.3), ATP-binding protein FhuC) OR (Ferrichrome ABC transporter (permease) PvuC AND Ferrichrome ABC transporter (permease) PvuD AND Ferrichrome ABC transporter, ATP-binding protein, fhuC AND ferrichrome ABC transporter AND Ferrichrome ABC transporter, periplasmic iron-binding protein PvuB AND Ferrichrome transport system permease protein fhuG AND Ferrichrome ABC transporter (ATP binding subunit) PvuE AND Ferrichrome ABC transporter ATP-binding protein)
H2O [cytosol] + ATP [cytosol] + Fe(III)dicitrate [extracellular] => ADP [cytosol] + Phosphate [cytosol] + H+ [cytosol] + Fe(III)dicitrate [cytosol] (rxn05189; conditional)
  requires: Iron(III) dicitrate transport system, periplasmic iron-binding protein FecB (TC 3.A.1.14.1) AND Iron (III) dicitrate ABC transporter substrate-binding protein AND Fe(III) dicitrate ABC transporter, ATP-binding protein AND Iron(III) dicitrate transport system permease protein fecD (TC 3.A.1.14.1)
K+ [extracellular] <=> K+ [cytosol] (rxn05206; conditional)
Fe+3 [extracellular] => Fe+3 [cytosol] (rxn05292; conditional)
  requires: Ferrous iron transport periplasmic protein EfeO, contains peptidase-M75 domain and (frequently) cupredoxin-like domain AND Ferrous iron transport peroxidase EfeB
H2O [cytosol] + ATP [cytosol] + 2 Citrate [extracellular] + Fe+3 [extracellular] => ADP [cytosol] + Phosphate [cytosol] + H+ [cytosol] + 2 Citrate [cytosol] + Fe+3 [cytosol] (rxn05557; conditional)
  requires: Iron(III) dicitrate transport system, periplasmic iron-binding protein FecB (TC 3.A.1.14.1) AND Iron(III) dicitrate transport system permease protein fecD (TC 3.A.1.14.1) AND Iron(III) dicitrate transport ATP-binding protein FecE (TC 3.A.1.14.1)
H2O [cytosol] + ATP [cytosol] + ala-L-asp-L [extracellular] => ADP [cytosol] + Phosphate [cytosol] + H+ [cytosol] + ala-L-asp-L [cytosol] (rxn05533; conditional)
  requires: Oligopeptide ABC transporter, periplasmic oligopeptide-binding protein oppA (TC 3.A.1.5.1) AND Dipeptide-binding ABC transporter, periplasmic substrate-binding component (TC 3.A.1.5.2) AND Oligopeptide transport ATP-binding protein oppD (TC 3.A.1.5.1) AND Oligopeptide transport ATP-binding protein oppF (TC 3.A.1.5.1) AND Oligopeptide transport system permease protein oppC (TC 3.A.1.5.1)
H2O [cytosol] + ATP [cytosol] + gly-glu-L [extracellular] => ADP [cytosol] + Phosphate [cytosol] + H+ [cytosol] + gly-glu-L [cytosol] (rxn05534; conditional)
  requires: Oligopeptide ABC transporter, periplasmic oligopeptide-binding protein oppA (TC 3.A.1.5.1) AND Dipeptide-binding ABC transporter, periplasmic substrate-binding component (TC 3.A.1.5.2) AND Oligopeptide transport ATP-binding protein oppD (TC 3.A.1.5.1) AND Oligopeptide transport ATP-binding protein oppF (TC 3.A.1.5.1) AND Oligopeptide transport system permease protein oppC (TC 3.A.1.5.1)
H2O [cytosol] + ATP [cytosol] + Gly-Met [extracellular] => ADP [cytosol] + Phosphate [cytosol] + H+ [cytosol] + Gly-Met [cytosol] (rxn05535; conditional)
  requires: Oligopeptide ABC transporter, periplasmic oligopeptide-binding protein oppA (TC 3.A.1.5.1) AND Dipeptide-binding ABC transporter, periplasmic substrate-binding component (TC 3.A.1.5.2) AND Oligopeptide transport ATP-binding protein oppD (TC 3.A.1.5.1) AND Oligopeptide transport ATP-binding protein oppF (TC 3.A.1.5.1) AND Oligopeptide transport system permease protein oppC (TC 3.A.1.5.1)
H2O [cytosol] + ATP [cytosol] + met-L-ala-L [extracellular] => ADP [cytosol] + Phosphate [cytosol] + H+ [cytosol] + met-L-ala-L [cytosol] (rxn05536; conditional)
  requires: Oligopeptide ABC transporter, periplasmic oligopeptide-binding protein oppA (TC 3.A.1.5.1) AND Dipeptide-binding ABC transporter, periplasmic substrate-binding component (TC 3.A.1.5.2) AND Oligopeptide transport ATP-binding protein oppD (TC 3.A.1.5.1) AND Oligopeptide transport ATP-binding protein oppF (TC 3.A.1.5.1) AND Oligopeptide transport system permease protein oppC (TC 3.A.1.5.1)
H2O [cytosol] + ATP [cytosol] + gly-asp-L [extracellular] => ADP [cytosol] + Phosphate [cytosol] + H+ [cytosol] + gly-asp-L [cytosol] (rxn05537; conditional)
  requires: Oligopeptide ABC transporter, periplasmic oligopeptide-binding protein oppA (TC 3.A.1.5.1) AND Dipeptide-binding ABC transporter, periplasmic substrate-binding component (TC 3.A.1.5.2) AND Oligopeptide transport ATP-binding protein oppD (TC 3.A.1.5.1) AND Oligopeptide transport ATP-binding protein oppF (TC 3.A.1.5.1) AND Oligopeptide transport system permease protein oppC (TC 3.A.1.5.1)
H2O [cytosol] + ATP [cytosol] + gly-pro-L [extracellular] => ADP [cytosol] + Phosphate [cytosol] + H+ [cytosol] + gly-pro-L [cytosol] (rxn05538; conditional)
  requires: Oligopeptide ABC transporter, periplasmic oligopeptide-binding protein oppA (TC 3.A.1.5.1) AND Dipeptide-binding ABC transporter, periplasmic substrate-binding component (TC 3.A.1.5.2) AND Oligopeptide transport ATP-binding protein oppD (TC 3.A.1.5.1) AND Oligopeptide transport ATP-binding protein oppF (TC 3.A.1.5.1) AND Oligopeptide transport system permease protein oppC (TC 3.A.1.5.1)
H2O [cytosol] + ATP [cytosol] + Cys-Gly [extracellular] => ADP [cytosol] + Phosphate [cytosol] + H+ [cytosol] + Cys-Gly [cytosol] (rxn05539; conditional)
  requires: Oligopeptide ABC transporter, periplasmic oligopeptide-binding protein oppA (TC 3.A.1.5.1) AND Dipeptide transport ATP-binding protein DppD (TC 3.A.1.5.2) AND Dipeptide transport system permease protein DppB (TC 3.A.1.5.2) AND Dipeptide-binding ABC transporter, periplasmic substrate-binding component DppA (TC 3.A.1.5.2) AND Dipeptide-binding ABC transporter, periplasmic substrate-binding component (TC 3.A.1.5.2) AND Oligopeptide transport ATP-binding protein oppD (TC 3.A.1.5.1) AND Oligopeptide transport ATP-binding protein oppF (TC 3.A.1.5.1) AND Dipeptide transport ATP-binding protein DppF (TC 3.A.1.5.2) AND Oligopeptide transport system permease protein oppC (TC 3.A.1.5.1) AND Dipeptide ABC transporter, ATP-binding protein DppF (TC 3.A.1.5.2) AND Dipeptide ABC transporter, permease protein DppB (TC 3.A.1.5.2) AND Dipeptide transport system permease protein DppC (TC 3.A.1.5.2) AND Dipeptide ABC transporter, permease protein DppC (TC 3.A.1.5.2) AND Dipeptide ABC transporter, substrate-binding protein DppA (TC 3.A.1.5.2) AND Dipeptide ABC transporter, ATP-binding protein DppD (TC 3.A.1.5.2)
H2O [cytosol] + ATP [cytosol] + Ala-Gln [extracellular] => ADP [cytosol] + Phosphate [cytosol] + H+ [cytosol] + Ala-Gln [cytosol] (rxn05540; conditional)
  requires: Oligopeptide ABC transporter, periplasmic oligopeptide-binding protein oppA (TC 3.A.1.5.1) AND Dipeptide-binding ABC transporter, periplasmic substrate-binding component (TC 3.A.1.5.2) AND Oligopeptide transport ATP-binding protein oppD (TC 3.A.1.5.1) AND Oligopeptide transport ATP-binding protein oppF (TC 3.A.1.5.1) AND Oligopeptide transport system permease protein oppC (TC 3.A.1.5.1)
H2O [cytosol] + ATP [cytosol] + ala-L-glu-L [extracellular] => ADP [cytosol] + Phosphate [cytosol] + H+ [cytosol] + ala-L-glu-L [cytosol] (rxn05541; conditional)
  requires: Oligopeptide ABC transporter, periplasmic oligopeptide-binding protein oppA (TC 3.A.1.5.1) AND Dipeptide-binding ABC transporter, periplasmic substrate-binding component (TC 3.A.1.5.2) AND Oligopeptide transport ATP-binding protein oppD (TC 3.A.1.5.1) AND Oligopeptide transport ATP-binding protein oppF (TC 3.A.1.5.1) AND Oligopeptide transport system permease protein oppC (TC 3.A.1.5.1)
H2O [cytosol] + ATP [cytosol] + L-alanylglycine [extracellular] => ADP [cytosol] + Phosphate [cytosol] + H+ [cytosol] + L-alanylglycine [cytosol] (rxn05542; conditional)
  requires: Oligopeptide ABC transporter, periplasmic oligopeptide-binding protein oppA (TC 3.A.1.5.1) AND Dipeptide-binding ABC transporter, periplasmic substrate-binding component (TC 3.A.1.5.2) AND Oligopeptide transport ATP-binding protein oppD (TC 3.A.1.5.1) AND Oligopeptide transport ATP-binding protein oppF (TC 3.A.1.5.1) AND Oligopeptide transport system permease protein oppC (TC 3.A.1.5.1)
H2O [cytosol] + ATP [cytosol] + Ala-His [extracellular] => ADP [cytosol] + Phosphate [cytosol] + H+ [cytosol] + Ala-His [cytosol] (rxn05543; conditional)
  requires: Oligopeptide ABC transporter, periplasmic oligopeptide-binding protein oppA (TC 3.A.1.5.1) AND Dipeptide-binding ABC transporter, periplasmic substrate-binding component (TC 3.A.1.5.2) AND Oligopeptide transport ATP-binding protein oppD (TC 3.A.1.5.1) AND Oligopeptide transport ATP-binding protein oppF (TC 3.A.1.5.1) AND Oligopeptide transport system permease protein oppC (TC 3.A.1.5.1)
H2O [cytosol] + ATP [cytosol] + Ala-Leu [extracellular] => ADP [cytosol] + Phosphate [cytosol] + H+ [cytosol] + Ala-Leu [cytosol] (rxn05544; conditional)
  requires: Oligopeptide ABC transporter, periplasmic oligopeptide-binding protein oppA (TC 3.A.1.5.1) AND Dipeptide-binding ABC transporter, periplasmic substrate-binding component (TC 3.A.1.5.2) AND Oligopeptide transport ATP-binding protein oppD (TC 3.A.1.5.1) AND Oligopeptide transport ATP-binding protein oppF (TC 3.A.1.5.1) AND Oligopeptide transport system permease protein oppC (TC 3.A.1.5.1)
H2O [cytosol] + ATP [cytosol] + ala-L-Thr-L [extracellular] => ADP [cytosol] + Phosphate [cytosol] + H+ [cytosol] + ala-L-Thr-L [cytosol] (rxn05545; conditional)
  requires: Oligopeptide ABC transporter, periplasmic oligopeptide-binding protein oppA (TC 3.A.1.5.1) AND Dipeptide-binding ABC transporter, periplasmic substrate-binding component (TC 3.A.1.5.2) AND Oligopeptide transport ATP-binding protein oppD (TC 3.A.1.5.1) AND Oligopeptide transport ATP-binding protein oppF (TC 3.A.1.5.1) AND Oligopeptide transport system permease protein oppC (TC 3.A.1.5.1)
H2O [cytosol] + ATP [cytosol] + gly-asn-L [extracellular] => ADP [cytosol] + Phosphate [cytosol] + H+ [cytosol] + gly-asn-L [cytosol] (rxn05546; conditional)
  requires: Oligopeptide ABC transporter, periplasmic oligopeptide-binding protein oppA (TC 3.A.1.5.1) AND Dipeptide-binding ABC transporter, periplasmic substrate-binding component (TC 3.A.1.5.2) AND Oligopeptide transport ATP-binding protein oppD (TC 3.A.1.5.1) AND Oligopeptide transport ATP-binding protein oppF (TC 3.A.1.5.1) AND Oligopeptide transport system permease protein oppC (TC 3.A.1.5.1)
H2O [cytosol] + ATP [cytosol] + Gly-Gln [extracellular] => ADP [cytosol] + Phosphate [cytosol] + H+ [cytosol] + Gly-Gln [cytosol] (rxn05547; conditional)
  requires: Oligopeptide ABC transporter, periplasmic oligopeptide-binding protein oppA (TC 3.A.1.5.1) AND Dipeptide-binding ABC transporter, periplasmic substrate-binding component (TC 3.A.1.5.2) AND Oligopeptide transport ATP-binding protein oppD (TC 3.A.1.5.1) AND Oligopeptide transport ATP-binding protein oppF (TC 3.A.1.5.1) AND Oligopeptide transport system permease protein oppC (TC 3.A.1.5.1)
H2O [cytosol] + ATP [cytosol] + Molybdate [extracellular] => ADP [cytosol] + Phosphate [cytosol] + H+ [cytosol] + Molybdate [cytosol] (rxn05619; conditional)
  requires: (Molybdenum ABC transporter, periplasmic molybdenum-binding protein ModA (TC 3.A.1.8.1) AND Molybdate ABC transporter, ATP-binding protein AND Predicted molybdate-responsive regulator YvgK in bacilli AND Molybdenum transport ATP-binding protein ModC (TC 3.A.1.8.1)) OR Molybdenum ABC transporter permease protein ModB
H2O [cytosol] + ATP [cytosol] + Gly-Cys [extracellular] => ADP [cytosol] + Phosphate [cytosol] + H+ [cytosol] + Gly-Cys [cytosol] (rxn12848; conditional)
  requires: Oligopeptide ABC transporter, periplasmic oligopeptide-binding protein oppA (TC 3.A.1.5.1) AND Dipeptide-binding ABC transporter, periplasmic substrate-binding component (TC 3.A.1.5.2) AND Oligopeptide transport ATP-binding protein oppD (TC 3.A.1.5.1) AND Oligopeptide ABC transporter, ATP-binding protein OppD (TC 3.A.1.5.1) AND Oligopeptide transport ATP-binding protein oppF (TC 3.A.1.5.1) AND Oligopeptide ABC transporter, ATP-binding protein OppF (TC 3.A.1.5.1) AND Oligopeptide transport system permease protein oppC (TC 3.A.1.5.1)
H2O [cytosol] + ATP [cytosol] + Gly-Leu [extracellular] => ADP [cytosol] + Phosphate [cytosol] + H+ [cytosol] + Gly-Leu [cytosol] (rxn12849; conditional)
  requires: Oligopeptide ABC transporter, periplasmic oligopeptide-binding protein oppA (TC 3.A.1.5.1) AND Dipeptide-binding ABC transporter, periplasmic substrate-binding component (TC 3.A.1.5.2) AND Oligopeptide transport ATP-binding protein oppD (TC 3.A.1.5.1) AND Oligopeptide transport ATP-binding protein oppF (TC 3.A.1.5.1) AND Oligopeptide transport system permease protein oppC (TC 3.A.1.5.1)
H2O [cytosol] + ATP [cytosol] + Gly-Phe [extracellular] => ADP [cytosol] + Phosphate [cytosol] + H+ [cytosol] + Gly-Phe [cytosol] (rxn12850; conditional)
  requires: Oligopeptide ABC transporter, periplasmic oligopeptide-binding protein oppA (TC 3.A.1.5.1) AND Dipeptide-binding ABC transporter, periplasmic substrate-binding component (TC 3.A.1.5.2) AND Oligopeptide transport ATP-binding protein oppD (TC 3.A.1.5.1) AND Oligopeptide transport ATP-binding protein oppF (TC 3.A.1.5.1) AND Oligopeptide transport system permease protein oppC (TC 3.A.1.5.1)
H2O [cytosol] + ATP [cytosol] + Gly-Tyr [extracellular] => ADP [cytosol] + Phosphate [cytosol] + H+ [cytosol] + Gly-Tyr [cytosol] (rxn12851; conditional)
  requires: Oligopeptide ABC transporter, periplasmic oligopeptide-binding protein oppA (TC 3.A.1.5.1) AND Dipeptide-binding ABC transporter, periplasmic substrate-binding component (TC 3.A.1.5.2) AND Oligopeptide transport ATP-binding protein oppD (TC 3.A.1.5.1) AND Oligopeptide transport ATP-binding protein oppF (TC 3.A.1.5.1) AND Oligopeptide transport system permease protein oppC (TC 3.A.1.5.1)

Name of this pathway: Membrane Transport (part 2 of 2)